Automatic matches of the figure's words to Homo sapiens gene names (unchecked): LINC01559, RAF1, FOXD1, OIP5-AS1, XIST, EGF, GAB1, GRB2, STAT3, EGFR, UCA1, FOXO3, OTUD7B, RHEB, TSC2, TSC1, GAS5, PTEN, MEG3, JAK1, JAK2, HOTAIR

Caption: A schematic representation shows that several lncRNAs regulate the PI3K/AKT, MAPK/ERK and JAK2/STAT3 pathways in pancreatic cancer. Growth factor-driven RTK (e.g., EGFR) or cytokine (e.g., IL- 6) signaling can trigger the activation of PI3K/AKT, MAPK/ERK, and JAK2/STAT3 cascades. LncRNAs can affect the activity of these cascades. For instance, HOTAIR can trigger the activation of the JAK2/STAT3 pathway via down-regulating miR-34a expression, thus promoting invasion and migration of pancreatic ductal adenocarcinoma []. In addition, GAS5 can up-regulate PTEN expression by down-regulating the expression level of miR-32-5p, therefore inhibiting pancreatic cancer metastasis []. LINC01559, through sponging miR-1343-3p, can up-regulate RAF1 expression that can further activate the ERK signaling pathway, thereby enhancing pancreatic cancer progression and metastasis []. Green arrows indicate the up-regulation of target genes modulated via lncRNAs; red arrows depict the inhibitory effects.
Paper: LncRNAs: Novel Biomarkers for Pancreatic Cancer. Soudeh Ghafouri-Fard, et al. Biomolecules. 2021 Nov;11(11):1665. PMC8615627, F2
Pathway figure: LncRNAs: Novel Biomarkers for Pancreatic Cancer
